Pathway figure: Ibrutinib in Chronic Lymphocytic Leukemia: Clinical Applications, Drug Resistance, and Prospects
Paper: Ibrutinib in Chronic Lymphocytic Leukemia: Clinical Applications, Drug Resistance, and Prospects. Hong Zhou, et al. Onco Targets Ther. 2020;13:4877-4892. PMC7266824, F2
Candidate Homo sapiens genes, from OCR of the figure and alias matching: IL6R, IL4R, BCR, LYN, SYK, JAK1, JAK2, BTK, PLCG2, STAT3, STAT6, BCL10, MALT1, IKBKG, IKBKB, MTOR, NFKBIA, RELA, XPO1

Caption: Mechanisms of ibrutinib resistance in CLL and mutations in pathways governing BCR signaling.Notes: (A) The BTK mutation attenuated its binding to ibrutinib, resulting in a reduced ability to inhibit the phosphorylation of downstream molecules, thereby allowing the BCR signal to continue to be passed down. (B) LYN and SYK kinase bypassed BTK to directly activate the mutant PLCG2, which caused increased Ca2+ influx to activate different oncogenic pathways, including PIK3–Akt, NF-κB survival signaling, and the MAP kinase pathway. (C) The binding of IL-4 and IL-6 released from the microenvironment to their corresponding receptors activated JAK kinase, followed by the phosphorylation of the STAT6 or STAT3. The activated STAT upregulated the expression levels of anti-apoptotic proteins MCL-1 and BCL-xL. (D) The acquired short arm of chromosome 2 (2p+) induced the overexpression of XPO1. XPO1 promoted the export of tumor suppressor proteins (such as p53 and FOXO) to the cytoplasm, thereby relieving their inhibitory effect on the cell cycle. (E) Activation of the JAK/STAT signaling pathways might lead to overexpression of PD-L1/PD-L2 in patients with RT.Abbreviations: IL-4, interleukin 4; JAK, Janus kinase; STAT6, signal transducer and activator of transcription factor 6; MCL-1, myeloid cell leukemia-1; BCL-xL, B-cell lymphoma-xL; XPO1, exportin-1.
